# ADORA2B
Organism: Homo sapiens
Protein name: Adenosine receptor A2b

Ligands in cell-cell communication lists:
1. NTN1 (Netrin-1): listed by Baccin 2019 (via LIANA), CellTalkDB, ConnectomeDB2025, EMBRACE (via LIANA), LIANA consensus, LRdb, NicheNet v2, OmniPath ligrecextra, Ramilowski 2015, connectomeDB2020, iTALK; secreted ligand; literature supported; PMID 11048721
2. ENTPD1 (Ectonucleoside triphosphate diphosphohydrolase 1): listed by CellChatDB (via LIANA), CellChatDB v2, CellPhoneDB (via LIANA), CellPhoneDB v5, Cellinker (via LIANA), LIANA consensus, NicheNet v2, OmniPath ligrecextra; CD39 signalling; cell-cell contact; Signaling by Ectonucleoside; ligand-receptor; PMID 21677139
3. ADO (2-aminoethanethiol dioxygenase): listed by Cellinker (via LIANA), LIANA consensus
4. Adenosine: listed by MEBOCOST, MetaLinksDB; metabolite receptor; metabolite activation; metabolite binding; score 994; PMID 28598776, 23956030, 23540714, 25087184, 27747290, 22504483, 31570448
5. (-)-Morphine: listed by MetaLinksDB; metabolite binding; score 382
6. 2-Arachidonyl Glycerol ether: listed by MetaLinksDB; metabolite binding; score 205
7. ADCYAP1 (Pituitary adenylate cyclase-activating polypeptide): listed by NicheNet v1; predicted
8. ADM (Pro-adrenomedullin): listed by NicheNet v1; predicted
9. ADM2 (Protein ADM2): listed by NicheNet v1; predicted
10. AVP (Vasopressin-neurophysin 2-copeptin): listed by NicheNet v1; predicted
11. Acetaldehyde: listed by MetaLinksDB; metabolite binding; score 322
12. Adenosine (made or released through SLC29A1+NT5E): listed by CellPhoneDB v5; Signaling by Adenosine; ligand-receptor
13. Adenosine (made or released through SLC29A2+NT5E): listed by CellPhoneDB v5; Signaling by Adenosine; ligand-receptor
14. Adenosine (made or released through SLC29A3+NT5E): listed by CellPhoneDB v5; Signaling by Adenosine; ligand-receptor
15. Adenosine (made or released through SLC29A4+NT5E): listed by CellPhoneDB v5; Signaling by Adenosine; ligand-receptor
16. Adenosine monophosphate: listed by MetaLinksDB; metabolite binding; score 529
17. Alfentanil: listed by MetaLinksDB; metabolite binding; score 273
18. Amitriptyline: listed by MetaLinksDB; metabolite binding; score 286
19. Amoxapine: listed by MetaLinksDB; metabolite binding; score 214
20. Amphetamine: listed by MetaLinksDB; metabolite binding; score 275
21. Anandamide: listed by MetaLinksDB; metabolite binding; score 303
22. CALCA (Calcitonin gene-related peptide 1): listed by NicheNet v1; predicted
23. CALCB (Calcitonin gene-related peptide 2): listed by NicheNet v1; predicted
24. CGA (Glycoprotein hormones alpha chain): listed by NicheNet v1; predicted
25. CRH (Corticotropin-releasing hormone): listed by NicheNet v1; predicted
26. Carvedilol: listed by MetaLinksDB; metabolite binding; score 274
27. Chlorpromazine: listed by MetaLinksDB; metabolite binding; score 267
28. Ciprofloxacin: listed by MetaLinksDB; metabolite binding; score 282
29. Clenbuterol: listed by MetaLinksDB; metabolite binding; score 276
30. Cyclohexylamine: listed by MetaLinksDB; metabolite binding; score 307
31. D-Mannose: listed by MetaLinksDB; metabolite binding; score 322
32. DCC (Netrin receptor DCC): listed by Cellinker (via LIANA)
33. Desipramine: listed by MetaLinksDB; metabolite binding; score 280
34. Dopamine: listed by MetaLinksDB; metabolite binding; score 925
35. FSHB (Follitropin subunit beta): listed by NicheNet v1; predicted
36. GCG (Pro-glucagon): listed by NicheNet v1; predicted
37. GHRH (Somatoliberin): listed by NicheNet v1; predicted
38. GIP (Gastric inhibitory polypeptide): listed by NicheNet v1; predicted
39. Glycine: listed by MetaLinksDB; metabolite binding; score 283
40. Histamine: listed by MetaLinksDB; metabolite binding; score 935; metabolite activation
41. IAPP (Islet amyloid polypeptide): listed by NicheNet v1; predicted
42. INSL3 (Insulin-like 3): listed by NicheNet v1; predicted
43. LHB (Lutropin subunit beta): listed by NicheNet v1; predicted
44. NT5E+SLC29A1: listed by OmniPath ligrecextra; PMID 32514148
45. NT5E+SLC29A2: listed by OmniPath ligrecextra; PMID 32514148
46. NT5E+SLC29A3: listed by OmniPath ligrecextra; PMID 32514148
47. NT5E+SLC29A4: listed by OmniPath ligrecextra; PMID 32514148
48. Norepinephrine: listed by MetaLinksDB; metabolite binding; score 935
49. Nortriptyline: listed by MetaLinksDB; metabolite binding; score 286
50. Oxymetazoline: listed by MetaLinksDB; metabolite binding; score 270
51. PA(16:0/16:0): listed by MetaLinksDB; metabolite binding; score 322
52. PE(16:0/16:0): listed by MetaLinksDB; metabolite binding; score 322
53. POMC (Pro-opiomelanocortin): listed by NicheNet v1; predicted
54. PTH (Parathyroid hormone): listed by NicheNet v1; predicted
55. PTHLH (Parathyroid hormone-related protein): listed by NicheNet v1; predicted
56. Palmitic acid: listed by MetaLinksDB; metabolite binding; score 467; metabolite activation
57. Polyoxyethylene 40 monostearate: listed by MetaLinksDB; metabolite binding; score 287
58. Prazosin: listed by MetaLinksDB; metabolite binding; score 366
59. Prostaglandin E1: listed by MetaLinksDB; metabolite binding; score 271
60. Prostaglandin E2: listed by MetaLinksDB; metabolite binding; score 934
61. RLN1 (Prorelaxin H1): listed by NicheNet v1; predicted
62. RLN2 (Prorelaxin H2): listed by NicheNet v1; predicted
63. RLN3 (Relaxin-3): listed by NicheNet v1; predicted
64. Retinal: listed by MetaLinksDB; metabolite binding; score 322
65. SCT (Secretin): listed by NicheNet v1; predicted
66. SLC29A1+NT5E: listed by CellChatDB v2; Adenosine signalling; non-protein signaling; PMID 32514148
67. SLC29A2+NT5E: listed by CellChatDB v2; Adenosine signalling; non-protein signaling; PMID 32514148
68. SLC29A3+NT5E: listed by CellChatDB v2; Adenosine signalling; non-protein signaling; PMID 32514148
69. SLC29A4+NT5E: listed by CellChatDB v2; Adenosine signalling; non-protein signaling; PMID 32514148
70. Serotonin: listed by MetaLinksDB; metabolite binding; score 928
71. TSHB (Thyrotropin subunit beta): listed by NicheNet v1; predicted
72. Tamsulosin: listed by MetaLinksDB; metabolite binding; score 325
73. Thioproperazine: listed by MetaLinksDB; metabolite binding; score 275
74. Thymidine: listed by MetaLinksDB; metabolite binding; score 497
75. Trazodone: listed by MetaLinksDB; metabolite binding; score 209
76. Trehalose: listed by MetaLinksDB; metabolite binding; score 377
77. Uridine 5'-diphosphate: listed by MetaLinksDB; metabolite binding; score 524
78. VIP (VIP peptides): listed by NicheNet v1; predicted
79. Valsartan: listed by MetaLinksDB; metabolite binding; score 417; metabolite activation
80. beta-Ionone: listed by MetaLinksDB; metabolite binding; score 322